microRNA: ath-miR822-5p
Species: Arabidopsis thaliana
Database: miRTarBase

Repressed targets (1):
- AT5G02350, Cysteine/Histidine-rich C1 domain family protein: Degradome (Other), PMID Functional MTI (Weak)
